Schematic model showing glucose sensing signaling pathways that might modulate neuronal activity of central olfactory areas
Nutrient Sensing: Another Chemosensitivity of the Olfactory System. A-Karyn Julliard, et al. Front Physiol. 2017;8:468. PMC5506222, F3

Schematic model showing glucose sensing signaling pathways that might modulate neuronal activity of central olfactory areas. Two types of glucose transporters and their associated downstream cellular processes are observed in central olfactory areas. SGLT1, located in the OB, is electrogenic and combines glucose (Gluc: blue triangle) translocation with an influx of Na+. GLUT4, located mainly in the OB and PC, is non-electrogenic and is associated with the insulin pathway. Indeed, insulin (Ins, red triangle) binding to its receptor (IR: insulin receptor) depolarizes MCs through Kv1.3 channel closure and induces GLUT4 translocation to the membrane. Glucose intake increases as well as the mitochondrial production of ATP and the cytosolic protein kinase A (PKA). Activation: blue arrow, inhibition: red line. Direct and indirect action of one molecule: full and dotted line respectively.

Possible Homo sapiens genes, matched automatically to the figure's text: PRKAR1B, SLC2A4, GBA3, PRKAR1A, PRKAR2A, PRKACB, SLC5A1, PRKAR2B, PRKACA, INS, KCNA3, PRKACG
